Berzins2022 - Crypthecodinium cohnii medium scale model (BioModels MODEL2112300001): One carbon pool by folate
Organism: Crypthecodinium cohnii
6 reactions.

- NAD+ + 5,10-Methylenetetrahydrofolate <=> NADH + H+ + 5,10-Methenyltetrahydrofolate in the cytoplasm. 5,10-methylenetetrahydrofolate:NAD+ oxidoreductase (EC 1.5.1.15), no gene assigned. Rhea 22895; KEGG R01218. Included by getKEGGModelForOrganism (using HMMs)
- H2O + 5,10-Methenyltetrahydrofolate <=> H+ + 10-Formyltetrahydrofolate in the cytoplasm. Methenyltetrahydrofolate cyclohydrolase (EC 3.5.4.9), no gene assigned. Rhea 23703; KEGG R01655. Included by getKEGGModelForOrganism (using HMMs)
- H2O + NADP+ + 10-Formyltetrahydrofolate <=> NADPH + CO2 + H+ + Tetrahydrofolate in the cytoplasm. 10-formyltetrahydrofolate:NADP+ oxidoreductase (EC 1.5.1.6), no gene assigned. Rhea 10183; KEGG R00941. Included by getKEGGModelForOrganism (using HMMs)
- H2O + Glycine + 5,10-Methylenetetrahydrofolate <=> L-Serine + Tetrahydrofolate in the cytoplasm. 5,10-Methylenetetrahydrofolate:glycine hydroxymethyltransferase (EC 2.1.2.1), no gene assigned. Rhea 15484; KEGG R00945. Included by getKEGGModelForOrganism (using HMMs)
- NADP+ + Tetrahydrofolate <=> NADPH + H+ + Dihydrofolate in the cytoplasm. 5,6,7,8-tetrahydrofolate:NADP+ oxidoreductase (EC 1.5.1.3), no gene assigned. Rhea 15012; KEGG R00939. Included by getKEGGModelForOrganism (using HMMs)
- NAD+ + 5,10-Methylenetetrahydrofolate <=> NADH + 5,10-Methenyltetrahydrofolate in the mitochondrion. 5,10-methylenetetrahydrofolate:NAD+ oxidoreductase mitochondrial (EC 1.5.1.15), no gene assigned. Rhea 22895; KEGG R01218. Included by getKEGGModelForOrganism (using HMMs)